acridone alkaloid biosynthesis

Source: MetaCyc pathway diagram

Identifier: PWY-5958

Processes:
1. chorismate + gln <=> H+ + glu + anthranilate + pyruvate
   catalysed by: anthranilate synthase (anthranilate synthase β subunit, anthranilate synthase α subunit); anthranilate synthase (TrpGD, TrpE); anthranilate synthase (TrpE, TrpG) (inhibited by trp); anthranilate synthase (TrpE, TrpG); anthranilate synthase (TrpD, TrpE) (needs or is activated by Mg2+) (inhibited by 7-methyl-L-tryptophan, trp); PhnAB (PhnB, PhnA)
2. SAM + anthranilate => N-methylanthranilate + SAH + H+
   catalysed by: anthranilate N-methyltransferase
3. coenzyme A + ATP + N-methylanthranilate => AMP + diphosphate + N-methylanthraniloyl-CoA
4. 3 malonyl-CoA + N-methylanthraniloyl-CoA => 1,3-dihydroxy-N-methylacridone + 3 CO2 + 4 coenzyme A
   catalysed by: acridone synthase
